Prkca (MGI:MGI:97595)
GO-CAM causal activity model. Organism: Mus musculus.

Annotated activities:
- Prkca has calcium,diacylglycerol-dependent serine/threonine kinase activity [direct assay: PMID 7741753]
- Prkca has diacylglycerol-dependent serine/threonine kinase activity [direct assay: PMID 12618484]
- Prkca acts causally upstream of or within negative regulation of protein phosphorylation [genetic interaction, mutant phenotype: PMID 14966518, PMID 24305805]
- Prkca acts causally upstream of or within intrinsic apoptotic signaling pathway [mutant phenotype: PMID 12928424]
- Prkca acts causally upstream of or within induction of positive chemotaxis [mutant phenotype: PMID 12928424]
- Prkca acts causally upstream of or within negative regulation of MAPK cascade [mutant phenotype: PMID 11923480]
- Prkca acts causally upstream of or within negative regulation of protein kinase activity [mutant phenotype: PMID 11923480]
- Prkca acts causally upstream of or within protein phosphorylation [direct assay: PMID 7741753]
- Prkca acts causally upstream of or within negative regulation of insulin receptor signaling pathway [mutant phenotype: PMID 11923480]
- Prkca acts causally upstream of or within peptidyl-serine autophosphorylation (occurs in cerebellum) [direct assay: PMID 16814779]
- Prkca acts causally upstream of or within negative regulation of D-glucose import across plasma membrane [mutant phenotype: PMID 11923480]
- Prkca acts causally upstream of or within negative regulation of cell population proliferation [genetic interaction: PMID 17956267]
- Prkca acts causally upstream of or within cellular response to carbohydrate stimulus [direct assay: PMID 16585392]
- Prkca acts causally upstream of or within chondrocyte differentiation (occurs in forelimb; results in acquisition of features of mesenchymal stem cell) [direct assay: PMID 17644814]
- Prkca acts causally upstream of or within positive regulation of inflammatory response [mutant phenotype: PMID 12928424]
- Prkca acts causally upstream of or within intracellular calcium ion homeostasis (occurs in cardiac muscle cell; occurs in heart) [mutant phenotype: PMID 14966518]
- Prkca acts causally upstream of or within regulation of muscle contraction [mutant phenotype: PMID 14966518]
- Prkca acts causally upstream of or within regulation of peptidyl-tyrosine phosphorylation [mutant phenotype: PMID 11940581]
- Prkca acts causally upstream of or within regulation of the force of heart contraction [mutant phenotype: PMID 14966518]
- Prkca acts causally upstream of or within positive regulation of protein phosphorylation [mutant phenotype: PMID 14966518]
- Prkca acts causally upstream of or within neutrophil chemotaxis [mutant phenotype: PMID 12928424]
- Prkca has protein binding; input Tdg [physical interaction: PMID 19966277]
- Prkca has protein binding; input Cish [physical interaction: PMID 12618484]
- Prkca has protein serine/threonine kinase activity; input Ppp1r1a [direct assay: PMID 14966518]
Other statements:
- Prkca (located in apical part of cell) [direct assay: PMID 23863479]
- Prkca (located in axon) [direct assay: PMID 18265009]
- Prkca (located in cytoplasm (part of 2-cell stage embryo)) [direct assay: PMID 10882525]
- Prkca (located in cytoplasm (part of 4-8 cell stage embryo)) [direct assay: PMID 10882525]
- Prkca (located in cytoplasm (part of egg cell)) [direct assay: PMID 15590069]
- Prkca (located in cytoplasm (part of keratinocyte)) [direct assay: PMID 12928424]
- Prkca (located in cytoplasm) [direct assay: PMID 23824537]
- Prkca (located in dendrite (part of retinal rod cell)) [direct assay: PMID 12115694]
- Prkca (located in intercalated disc) [direct assay: PMID 27353086]
- Prkca (located in membrane) [direct assay: PMID 18323529]
- Prkca (located in mitochondrion) [direct assay: PMID 12826667]
- Prkca (located in neuronal cell body (part of retinal rod cell)) [direct assay: PMID 12115694]
- Prkca (located in nucleus (part of 2-cell stage embryo)) [direct assay: PMID 10882525]
- Prkca (located in nucleus (part of 4-8 cell stage embryo)) [direct assay: PMID 10882525]
- Prkca (located in nucleus (part of animal zygote)) [direct assay: PMID 15590069]
- Prkca (located in nucleus) [direct assay: PMID 14613966]
- Prkca (located in photoreceptor outer segment (part of retinal cone cell)) [direct assay: PMID 10813773]
- Prkca (located in plasma membrane (part of compacted morula)) [direct assay: PMID 10882525]
- Prkca (part of protein-containing complex) [direct assay: PMID 27353086]